EC 1.4.1.B4: carboxynorspermidine dehydrogenase (BRENDA)
Reaction: L-aspartic 4-semialdehyde + 1,3-Diaminopropane + NADPH + H+ = carboxynorspermidine + NADP+ + H2O
Class: Oxidoreductases > Acting on the CH-NH2 group of donors > With NAD+ or NADP+ as acceptor
Synonyms: C-NSPD synthase, CANSDH, carboxynorspermidine synthase
BRENDA pathways: polyamine pathway
KEGG pathways: Arginine and proline metabolism
MetaCyc pathways: norspermidine biosynthesis; spermidine biosynthesis II

Nakao, H.; Shinoda, S.; Yamamoto, S. Purification and some properties of carboxynorspermidine synthase participating in a novel biosynthetic pathway for norspermidine inVibrio alginolyticus (1991), J. Gen. Microbiol., 137, 1737-1742.
Organisms: Vibrio alginolyticus, Vibrio alginolyticus ATCC 17749
Reaction and mechanism: L-aspartic 4-semialdehyde + 1,3-diaminopropane + NADPH + H+ = carboxynorspermidine + NADP+ + H2O (i.e. (3-((3-aminopropyl)amino)propyl)carbamate (carboxynorspermidine) and (2S)-2-amino-4-oxobutanoate (L-aspartic 4-semialdehyde) via a nicotinamide-nucleotide reduction of the Schiff base H2N(CH2)3=CHCH2CH(NH2)COOH, formed from L-aspartic beta-semialdehyde, an intermediate in the novel pathway for norspermidine biosynthesis) [Vibrio alginolyticus]
Substrates and products: carboxynorspermidine + NAD+ + H2O => L-aspartic 4-semialdehyde + 1,3-diaminopropane + NADH + H+ (NADH is a much poorer cofactor than NADPH) [Vibrio alginolyticus, Vibrio alginolyticus ATCC 17749]; carboxynorspermidine + NADP+ + H2O => L-aspartic 4-semialdehyde + 1,3-diaminopropane + NADPH + H+ (i.e. (3-((3-aminopropyl)amino)propyl)carbamate, incubation of the purified enzyme in the range of pH 6-8, with cofactor NADP+ or NAD+ concentrations up to 5 mM and substrate concentrations of carboxynorspermidine up to 10 mM, no reversible activity is observed; product: i.e. (2S)-2-amino-4-oxobutanoate) [Vibrio alginolyticus, Vibrio alginolyticus ATCC 17749]; carboxyspermidine + NADP+ + H2O => L-aspartic 4-semialdehyde + putrescine + NADPH + H+ (i.e. 3-[(4-aminobutyl)amino]-L-alanine, slightly active with putrescine, ca. 7% of the rate compared to 1,3-diaminopropane) [Vibrio alginolyticus, Vibrio alginolyticus ATCC 17749]; no activity with ethylenediamine, cadaverine, and D-aspartic beta-semialdehyde [Vibrio alginolyticus, Vibrio alginolyticus ATCC 17749]
Cofactors: NADH (conmpletely inactive unless NADPH or NADH are added, NADH is a much poorer cofactor than NADPH) [Vibrio alginolyticus]; NADPH (conmpletely inactive unless NADPH or NADH are added, NADH is a much poorer cofactor than NADPH) [Vibrio alginolyticus]
Metals and ions: no evidence for activity being dependent on metal ions such as Ca2+, Mg2+, Fe3+, Fe2+, Cu+, Cu2+, Mn2+, and Zn2+ [Vibrio alginolyticus]
Activators (+): DTT (without addition 7% of the maximum activity detected in the purified enzyme, 14fold activiation is observed at 20 mM) [Vibrio alginolyticus]; 1 mM EDTA shows no stimulatory effect on enzyme activity [Vibrio alginolyticus]
Inhibitors (-): 1,2-diaminopropane (10 mM, causes 10-20% inhibition of carboxynorspermidine formation) [Vibrio alginolyticus]; cadaverine (10 mM, causes 10-20% inhibition of carboxynorspermidine formation) [Vibrio alginolyticus]; ethylenediamine (10 mM, causes 10-20% inhibition of carboxynorspermidine formation) [Vibrio alginolyticus]; ethylmaleimide (5 mM, in presence of 20 mM, 83% inhibition) [Vibrio alginolyticus]; iodoacetamide (5 mM, in presence of 20 mM, 24% inhibition) [Vibrio alginolyticus]; no inhibitory effect of NAD+, ATP, and spermidine at 5 or 10 mM. No effect of 1 mM Na+ or K+. No evidence for inhibitory effect of metal cations such as Ca2+, Mg2+, Fe3+, Fe2+, Cu+, Cu2+, Mn2+, and Zn2+. EDTA, 1 mM no inhibition [Vibrio alginolyticus]; NADP+ (5 mM, 51% inhibition) [Vibrio alginolyticus]; norspermidine (10 mM, 10% inhibition) [Vibrio alginolyticus]
KM: the Km for the Schiff base is 4.68 mM, the intermediate formed from L-aspartic 4-semialdehyde and 1,3-diaminopropane, which is reduced to carboxynorspermidine [Vibrio alginolyticus]; 1.51 mM for NADPH (pH 7.5, 37°C, with a Vmax of 31 micromol carboxynorspermidine/min/mg protein formed) [Vibrio alginolyticus]; 2.97 mM for NADH (pH 7.5, 37°C, with a Vmax of 13.5 micromol carboxynorspermidine/min/mg protein formed) [Vibrio alginolyticus]; 4.68 mM for L-aspartic 4-semialdehyde (pH 7.5, 37°C, Vmax: 35 micromol/min/mg carboxynorspermidine) [Vibrio alginolyticus]
Specific activity: in the presence of 5 mM nospermidine, specific activity is reduced by 70% [Vibrio alginolyticus]; 0.0039 µmol/min/mg (addition of 5 mM norspermidine to the growth medium, 27% compared to the specific activity without addition, pH 7.5, 37°C) [Vibrio alginolyticus]; 0.0108 µmol/min/mg (addition of 5 mM spermidine to the growth medium, 74% compared to the specific activity without addition, pH 7.5, 37°C) [Vibrio alginolyticus]; 0.01455 µmol/min/mg (without addition of norspermidine or spermidine to the growth medium, pH 7.5, 37°C) [Vibrio alginolyticus]; 31 µmol/min/mg (micromol carboxynorspermidine/min-1/mg protein, pH 7.5, 37°C) [Vibrio alginolyticus]
Function: physiological function (carboxynorspermidine synthase participates in the novel pathway for norspermidine biosynthesis, with two other enzymes, 2,4-diamonobutyrate deacroxylase and carboxynorspermidine decarboxylase) [Vibrio alginolyticus]
Subunits: dimer (2 * 45100, SDS-PAGE, indicates that the native enzyme is composed of two subunits of similar size) [Vibrio alginolyticus]
Molecular weight: 45100 Da (2 * 45100, SDS-PAGE, indicates that the native enzyme is composed of two subunits of similar size) [Vibrio alginolyticus]; 93500 Da (gel filtration) [Vibrio alginolyticus]
pH optimum: 7.25-7.5 [Vibrio alginolyticus]
pH range: 6.25-8 (18 and 85% of the maximal acticity at pH 6.25 and 8.0, respectively) [Vibrio alginolyticus]
Temperature optimum: 37 °C [Vibrio alginolyticus]
Temperature range: 30-45 °C (78 and 59% of the maximal activity at 30 and 45°C, respectively, no activity at 50°C) [Vibrio alginolyticus]
pI: 4.2-4.3 (isoelectric focusing and chromatofocusing) [Vibrio alginolyticus]
pH stability: 6.5 (the enzyme is unstable in buffers below pH 6.5, at pH 6.5 50% loss of activity is observed within 12 h at 4°C) [Vibrio alginolyticus]
Stability: no significant stabilization by addition of NADPH. 1 mM DTT has a protective effect on the enzyme during purification and storage. Freezing and thawing results in almost complete loss of activity [Vibrio alginolyticus]
Storage: 4°C, protein concentration of 1.6 mg/ml in 20 mM Tris-HCl, pH 7.5, 1 mM DTT and 0.02% NaN3, lost of about 15% of its activity after one week [Vibrio alginolyticus]
Purification: to homogeneity, yield 33%, 1800fold purified, ammonium sulfate precipitation, DEAE-Sepharose CL-6B, hydroxyapatite, and Blue Sepharose CL-6B chromatography [Vibrio alginolyticus]
Names used: C-NSPD synthase [Vibrio alginolyticus]; carboxynorspermidine synthase [Vibrio alginolyticus]

Hanfrey, C.C.; Pearson, B.M.; Hazeldine, S.; Lee, J.; Gaskin, D.J.; Woster, P.M.; Phillips, M.A.; Michael, A.J. Alternative spermidine biosynthetic route is critical for growth of Campylobacter jejuni and is the dominant polyamine pathway in human gut microbiota (2011), J. Biol. Chem., 286, 43301-43312.
Organisms: Campylobacter jejuni
Protein: A0A1J6U6V7
Natural substrates and products: L-aspartic 4-semialdehyde + 1,3-diaminopropane + NADPH + H+ -> carboxynorspermidine + NADP+ + H2O
Cofactors: NADPH
Function: evolution (the enzyme is found in diverse bacterial phyla, overview. orthologues encoding carboxyspermidine dehydrogenase and carboxyspermidine decarboxylase are found clustered with an array of diverse putrescine biosynthetic genes in different bacterial genomes, consistent with a role in spermidine, rather than sym-norspermidine biosynthesis); malfunction (the CASDH gene deletion strain grows normally)
Variants: deletion of the gene encoding carboxynorspermidine dehydrogenase. The CASDH gene deletion strain grows normally
Names used: CANSDH